Relations of Homo sapiens RPAIN in Comparative Toxicogenomics Database, through Pathway Commons
This database curates links between chemicals and genes. Its gene-to-gene pairs are inferred by rule, often only because both genes are linked to the same chemical, so the cited papers may not show a direct effect.

RPAIN has its expression controlled by NOG [PMID 27188386]; PPARA [PMID 19710929].
RPAIN is affected by (-)-demecolcine [PMID 23649840]; FR900359 [PMID 37730182]; N(alpha)-methyl-L-tryptophan [PMID 31054353]; Resveratrol [PMID 23557933]; Vincristine [PMID 23649840]; all-trans-retinoic acid [PMID 33167477]; cannabidiol [PMID 30096889]; cyclosporin A [PMID 20106945]; dicrotophos [PMID 28302478]; dorsomorphin [PMID 27188386]; entinostat [PMID 27188386]; ethyl methanesulfonate [PMID 23649840]; formaldehyde [PMID 23649840]; methyl methanesulfonate [PMID 23649840]; methylmercury chloride [PMID 23179753, 28001369]; nickel atom [PMID 25583101]; pirinixic acid [PMID 19710929]; temozolomide [PMID 31758290]; valproic acid [PMID 15901671, 23179753, 24383497, 25979313, 26272509, 27188386 and 2 more].